Pathway: gluconeogenesis
Organism: Borreliella burgdorferi (strain ZS7) (Borrelia burgdorferi)

Class: Carbohydrate biosynthesis

Member: Glucose-6-phosphate isomerase, gene pgi (BbuZS7_0755), UniProt B7J0H6, EC 5.3.1.9
  alpha-D-glucose 6-phosphate = beta-D-fructose 6-phosphate [RHEA:11816]
  Location: Cytoplasm
  Function: Catalyzes the reversible isomerization of glucose-6-phosphate to fructose-6-phosphate.
  Evidence for the pathway: by sequence model
Member: Triosephosphate isomerase, gene tpiA (BbuZS7_0056), UniProt B7J0Z1, EC 5.3.1.1
  D-glyceraldehyde 3-phosphate = dihydroxyacetone phosphate [RHEA:18585]
  Location: Cytoplasm
  Evidence for the pathway: by sequence model
